Reaction: water (CHEBI:15377) + dipeptide (CHEBI:46761) => 2 L-alpha-amino acid (CHEBI:15705)

Mechanism proposal 1 (rating 3 of 3): Cys 243 and His 340 are held as a thiolate-imidazolium ion pair. The thiolate is nucleophilic and attacks the electrophilic scissile amide bond of the substrate to form a tetrahedral intermediate. This intermediate collapses, with His 340 acting as a general acid to the leaving group, and results in acylation of Cys 243.Deacylation is by hydrolysis, with His 340 acting as a general base to activate the water molecule. Water is a nucleophile and attacks the electrophilic thioester group of the Cys 243-substrate bond, forming a tetrahedral intermediate. This intermediate collapses, with the cationic His 340 stabilising the Cys 243 thiolate leaving group, and the formation of the product.
Step 1. His340 deprotonates Cys243 which nucleophilically attack the carbonyl carbon.
Step 2. His340 transfer a proton to the amide nitrogen which initiates an elimination from the oxyanion which results in the cleavage of the peptide bond.
Step 3. His340 abstracts a proton from a water which can nucleophilically attack the carbonyl carbon.
Step 4. The oxyanion initiates an elimination which results in the cleavage of the acyl-enzyme intermediate and the release of Cys243 means it can then accept a proton from His340.
Chemical components: bimolecular nucleophilic addition, enzyme-substrate complex formation, overall product formed, native state of enzyme regenerated, enzyme-substrate complex cleavage, unimolecular elimination by the conjugate base, intermediate collapse, overall reactant used, intermediate formation, proton transfer
References: (PMID:15518582); (PMID:12874290); doi:10.1021/ja9711472; (PMID:11518582); (PMID:15644332)

Catalytic residues:
- Cys243 (Cys243 in PDB 1x9y chain A, CATH 3.90.70.10), main-N: electrostatic stabiliser
- Gln237 (Gln237 in PDB 1x9y chain A, CATH 3.90.70.10): electrostatic stabiliser
- Cys243 (Cys243 in PDB 1x9y chain A, CATH 3.90.70.10): nucleofuge, nucleophile, proton acceptor, proton donor
- His340 (His340 in PDB 1x9y chain A, CATH 3.90.70.10): proton acceptor, proton donor
- Asn360 (Asn360 in PDB 1x9y chain A, CATH 3.90.70.10): electrostatic stabiliser, modifies pKa

The enzyme is staphopain (EC 3.4.22.28), M-CSA entry 805. Reference protein: sspB (P0C1S6) of Staphylococcus aureus.
Staphopain B is a possible virulence factor from Staphylococcus aureus, and is a member of the papain superfamily of cysteine proteases. It is able to degrade elastin, fibrogen, fibronectin and kininogen. Exhibits a strong preference for substrates where arginine is preceded by a hydrophobic amino acid. Promotes detachment of primary human keratinocytes. Along with other extracellular proteases is involved in colonization and infection of human tissues Staphostatin B is a specific inhibitor of staphopain B encoded in the same operon. Inhibition of staphopains is a target for treatment of antibiotic-resistant S. aureus infections. It is a produced as an inactive proenzyme, which is comprised of the active part of the enzyme, the mature form, and a covalently bonded inhibitory pro-region. Activation of the enzyme requires cleavage of the N terminal inhibitory pro-region (staphostatin B)
